Pathway figure: Contribution of insect gut microbiota and their associated enzymes in insect physiology and biodegradation of pesticides
Paper: Contribution of insect gut microbiota and their associated enzymes in insect physiology and biodegradation of pesticides. Saleem Jaffar, et al. Front Microbiol. 2022;13:979383. PMC9516005, F4

Caption: Microbial metabolic pathway of acetamiprid degradation by insect gut microbiota.
